A compound

## Properties
Formula: C3H7NO2S
Exact mass: 121.0198
Mol weight: 121.16

## Reactions
Cystine + 2 Glutathione <=> Glutathione disulfide + 2 this compound (R01109, EC 1.8.4.4)
Serine <=> this compound (R02818)
this compound + Cyanide ion <=> Hydrogen sulfide + 3-Cyano-L-alanine (R02846, EC 4.4.1.9)

The compound described above: Cysteine
KEGG compound C00736
Also called: 2-Amino-3-mercaptopropionic acid

## Cross-references
CAS: 3374-22-9
PubChem: 3999
ChEBI: 15356
J-GLOBAL: J221.223D
